MNXR157702: Galactolipid galactosyltransferase(18:1(9Z)/16:1(9Z))

Reaction: 1,2-Diacyl-sn-glycerol(16:1(9Z)/16:3(6Z,9Z,12Z)) (MNXM1091522) + Digalactosyldiacylglycerol (1-(9Z)-octadecenoyl,2-(9Z)-hexadecenoyl, 18:1(9Z)/16:1(9Z)) (MNXM146384) = 1,2-Diacyl-3-O-galactosyl-sn-glycerol(16:1(9Z)/16:3(6Z,9Z,12Z)) (MNXM1093368) + Monogalactosyldiacylglycerol (1-(9Z)-octadecenoyl,2-(9Z)-hexadecenoyl, 18:1(9Z)/16:1(9Z)) (MNXM147159)
Not balanced or not checked.

The same reaction in each source database:
- BiGG GGGT_OLE_HDE_14_h (Galactolipid galactosyltransferase(18:1(9Z)/16:1(9Z))): Digalactosyldiacylglycerol (1-(9Z)-octadecenoyl,2-(9Z)-hexadecenoyl, 18:1(9Z)/16:1(9Z)) + 1,2-Diacyl-sn-glycerol(16:1(9Z)/16:3(6Z,9Z,12Z)) = Monogalactosyldiacylglycerol (1-(9Z)-octadecenoyl,2-(9Z)-hexadecenoyl, 18:1(9Z)/16:1(9Z)) + 1,2-Diacyl-3-O-galactosyl-sn-glycerol(16:1(9Z)/16:3(6Z,9Z,12Z))
